4-(2-phenyl-5,7-bis(trifluoromethyl)pyrazolo(1,5-a)pyrimidin-3-yl)phenol
Rattus norvegicus, Comparative Toxicogenomics Database, MeSH C556295

4-(2-phenyl-5,7-bis(trifluoromethyl)pyrazolo(1,5-a)pyrimidin-3-yl)phenol results in increased expression of mRNA:
- Cyp19a1 (PMID 30599193)

Interactions in context:
- 4-(2-phenyl-5,7-bis(trifluoromethyl)pyrazolo(1,5-a)pyrimidin-3-yl)phenol inhibits the reaction [oxybenzone results in increased expression of FOXL2 mRNA] (PMID 30599193)
- 4-(2-phenyl-5,7-bis(trifluoromethyl)pyrazolo(1,5-a)pyrimidin-3-yl)phenol inhibits the reaction [FSHB protein results in increased abundance of Cyclic AMP] (PMID 25549949)
- 4-(2-phenyl-5,7-bis(trifluoromethyl)pyrazolo(1,5-a)pyrimidin-3-yl)phenol inhibits the reaction [bisphenol S results in increased phosphorylation of PLN protein] (PMID 25723814)
- 4-(2-phenyl-5,7-bis(trifluoromethyl)pyrazolo(1,5-a)pyrimidin-3-yl)phenol inhibits the reaction [bisphenol S results in increased phosphorylation of RYR2 protein] (PMID 25723814)
- 4-(2-phenyl-5,7-bis(trifluoromethyl)pyrazolo(1,5-a)pyrimidin-3-yl)phenol inhibits the reaction [Estradiol inhibits the reaction [[Oxygen deficiency co-treated with Oxygen] results in decreased activity of SOD2 protein]] (PMID 24465521)
- 4-(2-phenyl-5,7-bis(trifluoromethyl)pyrazolo(1,5-a)pyrimidin-3-yl)phenol inhibits the reaction [oxybenzone results in increased expression of SOX9 mRNA] (PMID 30599193)

Effects on cell and tissue processes:
- 4-(2-phenyl-5,7-bis(trifluoromethyl)pyrazolo(1,5-a)pyrimidin-3-yl)phenol inhibits the reaction [1-(4-(6-bromobenzo(1,3)dioxol-5-yl)-3a,4,5,9b-tetrahydro-3H-cyclopenta(c)quinolin-8-yl)ethanone results in increased apoptotic process], in Insulin-Secreting Cells, Cell Line, Tumor (PMID 35461094)
- 4-(2-phenyl-5,7-bis(trifluoromethyl)pyrazolo(1,5-a)pyrimidin-3-yl)phenol inhibits the reaction [bisphenol A results in increased apoptotic process], in Insulin-Secreting Cells, Cell Line, Tumor (PMID 35461094)
- 4-(2-phenyl-5,7-bis(trifluoromethyl)pyrazolo(1,5-a)pyrimidin-3-yl)phenol results in increased apoptotic process, in Insulin-Secreting Cells, Cell Line, Tumor (PMID 35461094)
- 4-(2-phenyl-5,7-bis(trifluoromethyl)pyrazolo(1,5-a)pyrimidin-3-yl)phenol inhibits the reaction [bisphenol S results in increased cardiac muscle cell contraction], in Heart Ventricles, Myocytes, Cardiac, Cells, Cultured (PMID 25723814)
- 4-(2-phenyl-5,7-bis(trifluoromethyl)pyrazolo(1,5-a)pyrimidin-3-yl)phenol inhibits the reaction [agathisflavone results in increased generation of neurons], in Cerebral Cortex, Neural Stem Cells (PMID 29425760)
- 4-(2-phenyl-5,7-bis(trifluoromethyl)pyrazolo(1,5-a)pyrimidin-3-yl)phenol inhibits the reaction [bisphenol S results in increased release of sequestered calcium ion into cytosol by sarcoplasmic reticulum], in Heart Ventricles, Myocytes, Cardiac, Cells, Cultured (PMID 25723814)
